Htatip2 (MGI:MGI:1859271)
GO-CAM causal activity model. Organism: Mus musculus.

Annotated activities:
- Htatip2 acts causally upstream of or within protein autophosphorylation [sequence orthology: GO_REF:0000008]
- Htatip2 acts causally upstream of or within positive regulation of programmed cell death [sequence orthology: GO_REF:0000008]
- Htatip2 acts causally upstream of or within positive regulation of transcription by RNA polymerase II [sequence orthology: GO_REF:0000008]
- Htatip2 has protein serine/threonine kinase activity [sequence orthology: GO_REF:0000008]